# Chivosazole A
KEGG compound C15728

[Properties]
- Formula: C49H71NO12
- Exact mass: 865.4976
- Mol weight: 866.09
- Sequence: 0 Mak  1 Mak  2 Mtk  3 Mtd  4 Mad  5 Mad  6 Mak  7 Mak  8 Mtn 9 Ser  10 Mad  11 Mak  12 Mtd  13 Mtd  14 Mad  15 Mad  16 Man
- Type: PKNRP
- Organism: Polyangium cellulosum
- Gene: 0-3 chiB [UP:Q2N3T1]; 4-8 chiC [UP:Q2N3T0]; 9-10 chiD [UP:Q2N3S9]; 11-13 chiE [UP:Q2N3S8]; 14-16 chiF [UP:Q2N3S7]

[Cross-references]
- PubChem: 47205054
- ChEBI: 80057
- KNApSAcK: C00016576
- J-GLOBAL: J878.340C
